Plant Extracts (part 3 of 21)
Homo sapiens, Comparative Toxicogenomics Database, MeSH D010936

- [Plant Extracts co-treated with Resveratrol] results in decreased expression of BSX mRNA (PMID 23557933)
- [Plant Extracts co-treated with Resveratrol] results in increased expression of BTBD3 mRNA (PMID 23557933)
- [Plant Extracts co-treated with Resveratrol] results in increased expression of BTK mRNA (PMID 23557933)
- [Plant Extracts co-treated with Resveratrol] results in decreased expression of BTN1A1 mRNA (PMID 23557933)
- [Plant Extracts co-treated with Resveratrol] results in increased expression of BTN2A2 mRNA (PMID 23557933)
- [Plant Extracts co-treated with Resveratrol] results in decreased expression of BTNL3 mRNA (PMID 23557933)
- [Plant Extracts co-treated with Resveratrol] results in decreased expression of BTNL9 mRNA (PMID 23557933)
- [Plant Extracts co-treated with Resveratrol] results in increased expression of BUD13 mRNA (PMID 23557933)
- [Plant Extracts co-treated with Resveratrol] results in increased expression of BXDC2 mRNA (PMID 23557933)
- [Plant Extracts co-treated with Resveratrol] results in decreased expression of C10ORF120 mRNA (PMID 23557933)
- [Plant Extracts co-treated with Resveratrol] results in increased expression of C10ORF88 mRNA (PMID 23557933)
- [Plant Extracts co-treated with Resveratrol] results in decreased expression of C11ORF16 mRNA (PMID 23557933)
- [Plant Extracts co-treated with Resveratrol] results in decreased expression of C11ORF42 mRNA (PMID 23557933)
- [Plant Extracts co-treated with Resveratrol] results in decreased expression of C11ORF86 mRNA (PMID 23557933)
- [Plant Extracts co-treated with Resveratrol] results in decreased expression of C11ORF87 mRNA (PMID 23557933)
- [Plant Extracts co-treated with Resveratrol] results in decreased expression of C12ORF50 mRNA (PMID 23557933)
- [Plant Extracts co-treated with Resveratrol] results in increased expression of C14ORF119 mRNA (PMID 23557933)
- [Plant Extracts co-treated with Resveratrol] results in decreased expression of C14ORF132 mRNA (PMID 23557933)
- [Plant Extracts co-treated with Resveratrol] results in decreased expression of C14ORF180 mRNA (PMID 23557933)
- [Plant Extracts co-treated with Resveratrol] results in decreased expression of C14ORF93 mRNA (PMID 23557933)
- [Plant Extracts co-treated with Resveratrol] results in increased expression of C14ORF93 mRNA (PMID 23557933)
- [Plant Extracts co-treated with Resveratrol] results in decreased expression of C15ORF32 mRNA (PMID 23557933)
- [Plant Extracts co-treated with Resveratrol] results in decreased expression of C15ORF62 mRNA (PMID 23557933)
- [Plant Extracts co-treated with Resveratrol] results in decreased expression of C16ORF54 mRNA (PMID 23557933)
- [Plant Extracts co-treated with Resveratrol] results in decreased expression of C16ORF86 mRNA (PMID 23557933)
- [Plant Extracts co-treated with Resveratrol] results in decreased expression of C16ORF89 mRNA (PMID 23557933)
- [Plant Extracts co-treated with Resveratrol] results in decreased expression of C16ORF92 mRNA (PMID 23557933)
- [Plant Extracts co-treated with Resveratrol] results in decreased expression of C19ORF67 mRNA (PMID 23557933)
- [Plant Extracts co-treated with Resveratrol] results in increased expression of C1GALT1C1 mRNA (PMID 23557933)
- [Plant Extracts co-treated with Resveratrol] results in decreased expression of C1ORF116 mRNA (PMID 23557933)
- [Plant Extracts co-treated with Resveratrol] results in increased expression of C1ORF50 mRNA (PMID 23557933)
- [Plant Extracts co-treated with Resveratrol] results in increased expression of C1ORF52 mRNA (PMID 23557933)
- [Plant Extracts co-treated with Resveratrol] results in decreased expression of C1ORF56 mRNA (PMID 23557933)
- [Plant Extracts co-treated with Resveratrol] results in decreased expression of C1QL1 mRNA (PMID 23557933)
- [Plant Extracts co-treated with Resveratrol] results in decreased expression of C1QL3 mRNA (PMID 23557933)
- [Plant Extracts co-treated with Resveratrol] results in decreased expression of C1QL4 mRNA (PMID 23557933)
- [Plant Extracts co-treated with Resveratrol] results in decreased expression of C1QTNF1 mRNA (PMID 23557933)
- [Plant Extracts co-treated with Resveratrol] results in decreased expression of C1QTNF4 mRNA (PMID 23557933)
- [Plant Extracts co-treated with Resveratrol] results in decreased expression of C1QTNF5 mRNA (PMID 23557933)
- [Plant Extracts co-treated with Resveratrol] results in decreased expression of C1QTNF8 mRNA (PMID 23557933)
- [Plant Extracts co-treated with Resveratrol] results in decreased expression of C20ORF181 mRNA (PMID 23557933)
- [Plant Extracts co-treated with Resveratrol] results in decreased expression of C20ORF204 mRNA (PMID 23557933)
- [Plant Extracts co-treated with Resveratrol] results in increased expression of C21ORF91 mRNA (PMID 23557933)
- [Plant Extracts co-treated with Resveratrol] results in increased expression of C2CD2 mRNA (PMID 23557933)
- [Plant Extracts co-treated with Resveratrol] results in increased expression of C2CD3 mRNA (PMID 23557933)
- [Plant Extracts co-treated with Resveratrol] results in decreased expression of C2CD4C mRNA (PMID 23557933)
- [Plant Extracts co-treated with Resveratrol] results in decreased expression of C2ORF66 mRNA (PMID 23557933)
- [Plant Extracts co-treated with Resveratrol] results in decreased expression of C3ORF22 mRNA (PMID 23557933)
- [Plant Extracts co-treated with Resveratrol] results in increased expression of C3ORF38 mRNA (PMID 23557933)
- [Plant Extracts co-treated with Resveratrol] results in increased expression of C3ORF62 mRNA (PMID 23557933)
- [Plant Extracts co-treated with Resveratrol] results in decreased expression of C3ORF70 mRNA (PMID 23557933)
- [Plant Extracts results in increased abundance of Cannabinoids] inhibits the reaction [TNF protein results in decreased expression of C5 mRNA] (PMID 31250491)
- [Plant Extracts co-treated with Resveratrol] results in increased expression of C5ORF15 mRNA (PMID 23557933)
- [Plant Extracts co-treated with Resveratrol] results in increased expression of C5ORF22 mRNA (PMID 23557933)
- [Plant Extracts co-treated with Resveratrol] results in decreased expression of C6ORF15 mRNA (PMID 23557933)
- [Plant Extracts co-treated with Resveratrol] results in decreased expression of C6ORF52 mRNA (PMID 23557933)
- [Plant Extracts co-treated with Resveratrol] results in increased expression of C6ORF62 mRNA (PMID 23557933)
- [Plant Extracts co-treated with Resveratrol] results in decreased expression of C7ORF57 mRNA (PMID 23557933)
- [Plant Extracts co-treated with Resveratrol] results in decreased expression of C8G mRNA (PMID 23557933)
- [Plant Extracts co-treated with Resveratrol] results in increased expression of C8ORF44 mRNA (PMID 23557933)
- [Plant Extracts co-treated with Resveratrol] results in decreased expression of C8ORF74 mRNA (PMID 23557933)
- [Plant Extracts co-treated with Resveratrol] results in decreased expression of C8ORF82 mRNA (PMID 23557933)
- [Plant Extracts co-treated with Resveratrol] results in decreased expression of C9ORF50 mRNA (PMID 23557933)
- [Plant Extracts co-treated with Resveratrol] results in increased expression of C9ORF72 mRNA (PMID 23557933)
- [Plant Extracts co-treated with Resveratrol] results in decreased expression of CA7 mRNA (PMID 23557933)
- [Plant Extracts co-treated with Resveratrol] results in decreased expression of CA9 mRNA (PMID 23557933)
- [Plant Extracts co-treated with Resveratrol] results in increased expression of CAAP1 mRNA (PMID 23557933)
- [Plant Extracts co-treated with Resveratrol] results in increased expression of CAB39 mRNA (PMID 23557933)
- [Plant Extracts co-treated with Resveratrol] results in decreased expression of CABP1 mRNA (PMID 23557933)
- [Plant Extracts co-treated with Resveratrol] results in decreased expression of CACNA1S mRNA (PMID 23557933)
- [Plant Extracts co-treated with Resveratrol] results in decreased expression of CACNG1 mRNA (PMID 23557933)
- [Plant Extracts co-treated with Resveratrol] results in decreased expression of CACNG2 mRNA (PMID 23557933)
- [Plant Extracts co-treated with Resveratrol] results in decreased expression of CACNG5 mRNA (PMID 23557933)
- [Plant Extracts co-treated with Resveratrol] results in decreased expression of CACNG7 mRNA (PMID 23557933)
- [Plant Extracts co-treated with Resveratrol] results in decreased expression of CACNG8 mRNA (PMID 23557933)
- [Plant Extracts co-treated with Resveratrol] results in decreased expression of CACTIN mRNA (PMID 23557933)
- [Plant Extracts co-treated with Resveratrol] results in increased expression of CALM2 mRNA (PMID 23557933)
- [Plant Extracts co-treated with Resveratrol] results in increased expression of CALU mRNA (PMID 23557933)
- [Plant Extracts co-treated with Resveratrol] results in increased expression of CAMK2D mRNA (PMID 23557933)
- [Plant Extracts co-treated with Resveratrol] results in decreased expression of CAMK2N2 mRNA (PMID 23557933)
- [Plant Extracts co-treated with Resveratrol] results in decreased expression of CAMSAP3 mRNA (PMID 23557933)
- [Plant Extracts co-treated with Resveratrol] results in decreased expression of CAMTA2 mRNA (PMID 23557933)
- [Plant Extracts co-treated with Resveratrol] results in increased expression of CAND1 mRNA (PMID 23557933)
- [Plant Extracts co-treated with Resveratrol] results in decreased expression of CAPN15 mRNA (PMID 23557933)
- [Plant Extracts co-treated with Resveratrol] results in increased expression of CAPN3 mRNA (PMID 23557933)
- [Plant Extracts co-treated with Resveratrol] results in decreased expression of CAPN6 mRNA (PMID 23557933)
- [Plant Extracts co-treated with Resveratrol] results in increased expression of CAPRIN1 mRNA (PMID 23557933)
- [Plant Extracts co-treated with Resveratrol] results in decreased expression of CARD14 mRNA (PMID 23557933)
- [Plant Extracts co-treated with Resveratrol] results in increased expression of CARF mRNA (PMID 23557933)
- [Plant Extracts co-treated with Resveratrol] results in increased expression of CARS2 mRNA (PMID 23557933)
- [Plant Extracts co-treated with Resveratrol] results in decreased expression of CASKIN1 mRNA (PMID 23557933)
- [Plant Extracts co-treated with Resveratrol] results in decreased expression of CASKIN2 mRNA (PMID 23557933)
- [Plant Extracts co-treated with Resveratrol] results in increased expression of CASP1 mRNA (PMID 23557933)
- Plant Extracts inhibits the reaction [Oxygen deficiency results in increased expression of CASP1 mRNA] (PMID 23452621)
- [Arsenic Trioxide co-treated with Plant Extracts] results in increased cleavage of CASP3 protein (PMID 26160715)
- Plant Extracts inhibits the reaction [[Arachidonic Acid co-treated with Iron] results in increased cleavage of CASP3 protein] (PMID 27916511)
- Plant Extracts inhibits the reaction [[Arachidonic Acid co-treated with Iron] results in increased expression of CASP3 protein modified form] (PMID 30626086)
- Plant Extracts inhibits the reaction [linsidomine results in increased cleavage of CASP3 protein] (PMID 23174672)
- Plant Extracts inhibits the reaction [linsidomine results in increased expression of CASP3 protein modified form] (PMID 23174672)
- Plant Extracts inhibits the reaction [Oxidopamine results in increased activity of CASP3 protein] (PMID 20040370)
- Plant Extracts inhibits the reaction [[Paraquat co-treated with Maneb] results in increased expression of CASP3 protein modified form] (PMID 34897981)
- Plant Extracts inhibits the reaction [Potassium Dichromate results in increased activity of CASP3 protein] (PMID 21515038)
- Plant Extracts inhibits the reaction [TNFSF10 protein results in increased activity of CASP3 protein] (PMID 20971099)
- Plant Extracts results in decreased expression of and results in increased cleavage of CASP3 protein (PMID 33058988)
- Plant Extracts results in increased cleavage of and results in increased activity of CASP3 protein (PMID 17619071, 24534064)
- Plant Extracts results in increased expression of and results in increased activity of CASP3 protein (PMID 24677778)
- [Plant Extracts co-treated with Resveratrol] results in increased expression of CASP6 mRNA (PMID 23557933)
- Plant Extracts inhibits the reaction [tert-Butylhydroperoxide results in increased cleavage of CASP7 protein] (PMID 27050144)
- [benzyloxycarbonyl-isoleucyl-glutamyl-threonyl-aspartic acid fluoromethyl ketone results in decreased activity of CASP8 protein] which results in decreased susceptibility to Plant Extracts (PMID 20229524)
- Plant Extracts inhibits the reaction [Oxygen deficiency results in increased expression of CASP8 mRNA] (PMID 23452621)
- Plant Extracts inhibits the reaction [TNFSF10 protein results in increased activity of CASP8 protein] (PMID 20971099)
- Plant Extracts results in increased cleavage of and results in increased activity of CASP8 protein (PMID 17619071)
- Plant Extracts results in increased expression of and results in increased activity of CASP8 protein (PMID 24677778)
- [Arsenic Trioxide co-treated with Plant Extracts] results in increased cleavage of CASP9 protein (PMID 26160715)
- Caspase Inhibitors inhibits the reaction [Plant Extracts results in increased activity of CASP9 protein] (PMID 35146896)
- Plant Extracts inhibits the reaction [tert-Butylhydroperoxide results in increased cleavage of CASP9 protein] (PMID 27050144)
- Plant Extracts inhibits the reaction [TNFSF10 protein results in increased activity of CASP9 protein] (PMID 20971099)
- Plant Extracts results in decreased expression of and results in increased cleavage of CASP9 protein (PMID 33058988)
- Plant Extracts results in increased cleavage of and results in increased activity of CASP9 protein (PMID 17619071)
- Plant Extracts results in increased expression of and results in increased activity of CASP9 protein (PMID 24677778)
- [Plant Extracts co-treated with Resveratrol] results in decreased expression of CASR mRNA (PMID 23557933)
- CAT protein inhibits the reaction [Plant Extracts results in increased expression of HMOX1 mRNA] (PMID 25051199)
- Plant Extracts affects the reaction [Lipopolysaccharides affects the expression of CAT mRNA] (PMID 28070326)
- [Plant Extracts co-treated with Paraquat] results in increased expression of CAT mRNA (PMID 24141985)
- Plant Extracts inhibits the reaction [Fenton's reagent results in decreased activity of CAT protein] (PMID 31125207)
- Plant Extracts inhibits the reaction [linsidomine results in decreased activity of and results in decreased expression of CAT protein] (PMID 23174672)
- Plant Extracts promotes the reaction [manganese(III)-tetrakis(4-benzoic acid)porphyrin results in increased expression of CAT mRNA] (PMID 30243747)
- Plant Extracts promotes the reaction [Paraquat results in increased expression of CAT mRNA] (PMID 30243747)
- [Plant Extracts co-treated with Resveratrol] results in decreased expression of CATIP mRNA (PMID 23557933)
- [Plant Extracts co-treated with Resveratrol] results in decreased expression of CATSPER4 mRNA (PMID 23557933)
- [Plant Extracts co-treated with Resveratrol] results in decreased expression of CAV3 mRNA (PMID 23557933)
- [Plant Extracts co-treated with Resveratrol] results in decreased expression of CBARP mRNA (PMID 23557933)
- [Plant Extracts co-treated with Resveratrol] results in decreased expression of CBFA2T3 mRNA (PMID 23557933)
- [Plant Extracts co-treated with Resveratrol] results in increased expression of CBFB mRNA (PMID 23557933)
- [Plant Extracts co-treated with Resveratrol] results in decreased expression of CBS mRNA (PMID 23557933)
- [Plant Extracts co-treated with Resveratrol] results in decreased expression of CBX6 mRNA (PMID 23557933)
- [Plant Extracts co-treated with Resveratrol] results in decreased expression of CBX7 mRNA (PMID 23557933)
- [Plant Extracts co-treated with Resveratrol] results in decreased expression of CCDC106 mRNA (PMID 23557933)
- [Plant Extracts co-treated with Resveratrol] results in decreased expression of CCDC116 mRNA (PMID 23557933)
- [Plant Extracts co-treated with Resveratrol] results in increased expression of CCDC12 mRNA (PMID 23557933)
- [Plant Extracts co-treated with Resveratrol] results in decreased expression of CCDC120 mRNA (PMID 23557933)
- [Plant Extracts co-treated with Resveratrol] results in increased expression of CCDC127 mRNA (PMID 23557933)
- [Plant Extracts co-treated with Resveratrol] results in increased expression of CCDC149 mRNA (PMID 23557933)
- [Plant Extracts co-treated with Resveratrol] results in increased expression of CCDC15 mRNA (PMID 23557933)
- [Plant Extracts co-treated with Resveratrol] results in decreased expression of CCDC154 mRNA (PMID 23557933)
- [Plant Extracts co-treated with Resveratrol] results in increased expression of CCDC18 mRNA (PMID 23557933)
- [Plant Extracts co-treated with Resveratrol] results in increased expression of CCDC186 mRNA (PMID 23557933)
- [Plant Extracts co-treated with Resveratrol] results in increased expression of CCDC191 mRNA (PMID 23557933)
- [Plant Extracts co-treated with Resveratrol] results in decreased expression of CCDC27 mRNA (PMID 23557933)
- [Plant Extracts co-treated with Resveratrol] results in decreased expression of CCDC28B mRNA (PMID 23557933)
- [Plant Extracts co-treated with Resveratrol] results in increased expression of CCDC47 mRNA (PMID 23557933)
- [Plant Extracts co-treated with Resveratrol] results in increased expression of CCDC50 mRNA (PMID 23557933)
- [Plant Extracts co-treated with Resveratrol] results in decreased expression of CCDC70 mRNA (PMID 23557933)
- [Plant Extracts co-treated with Resveratrol] results in increased expression of CCDC77 mRNA (PMID 23557933)
- [Plant Extracts co-treated with Resveratrol] results in decreased expression of CCDC78 mRNA (PMID 23557933)
- [Plant Extracts co-treated with Resveratrol] results in decreased expression of CCDC85A mRNA (PMID 23557933)
- [Plant Extracts co-treated with Resveratrol] results in decreased expression of CCDC85C mRNA (PMID 23557933)
- [Plant Extracts co-treated with Resveratrol] results in increased expression of CCDC88A mRNA (PMID 23557933)
- [Plant Extracts co-treated with Resveratrol] results in increased expression of CCDC90B mRNA (PMID 23557933)
- [Plant Extracts co-treated with Resveratrol] results in decreased expression of CCDC92 mRNA (PMID 23557933)
- [Plant Extracts co-treated with Resveratrol] results in increased expression of CCDC93 mRNA (PMID 23557933)
- [Plant Extracts co-treated with Resveratrol] results in decreased expression of CCDC97 mRNA (PMID 23557933)
- [Plant Extracts results in increased abundance of Cannabinoids] inhibits the reaction [TNF protein results in increased expression of CCL1 mRNA] (PMID 31250491)
- [Plant Extracts co-treated with Resveratrol] results in decreased expression of CCL11 mRNA (PMID 23557933)
- [Plant Extracts co-treated with Resveratrol] results in decreased expression of CCL17 mRNA (PMID 23557933)
- Plant Extracts inhibits the reaction [[TNF protein co-treated with IFNG protein] results in increased expression of and results in increased activity of CCL17 protein] (PMID 23454147)
- [Plant Extracts results in increased abundance of Cannabinoids] inhibits the reaction [TNF protein results in increased expression of CCL17 mRNA] (PMID 31250491)
- [Plant Extracts results in increased abundance of Cannabinoids] inhibits the reaction [TNF protein results in increased expression of CCL2 mRNA] (PMID 31250491)
- [Plant Extracts results in increased abundance of Cannabinoids] inhibits the reaction [TNF protein results in increased expression of CCL20 mRNA] (PMID 31250491)
- [Plant Extracts co-treated with Resveratrol] results in decreased expression of CCL22 mRNA (PMID 23557933)
- [Plant Extracts results in increased abundance of Cannabinoids] inhibits the reaction [TNF protein results in increased expression of CCL22 mRNA] (PMID 31250491)
- [Plant Extracts co-treated with Resveratrol] results in decreased expression of CCL26 mRNA (PMID 23557933)
- [Plant Extracts results in increased abundance of Cannabinoids] inhibits the reaction [TNF protein results in decreased expression of CCL26 mRNA] (PMID 31250491)
- [Plant Extracts co-treated with Resveratrol] results in decreased expression of CCL3 mRNA (PMID 23557933)
- [Plant Extracts co-treated with Resveratrol] results in decreased expression of CCL3L1 mRNA (PMID 23557933)
- [Plant Extracts results in increased abundance of Cannabinoids] inhibits the reaction [TNF protein results in increased expression of CCL5 mRNA] (PMID 31250491)
- [Plant Extracts results in increased abundance of Cannabinoids] inhibits the reaction [TNF protein results in increased expression of CCL7 mRNA] (PMID 31250491)
- Plant Extracts affects the reaction [Lipopolysaccharides affects the expression of CCN1 mRNA] (PMID 28070326)
- [Plant Extracts co-treated with Resveratrol] results in decreased expression of CCN2 mRNA (PMID 23557933)
- [Plant Extracts co-treated with Resveratrol] results in decreased expression of CCN5 mRNA (PMID 23557933)
- Plant Extracts affects the reaction [Lipopolysaccharides affects the expression of CCNA2 mRNA] (PMID 28070326)
- alpha-naphthoflavone inhibits the reaction [Plant Extracts results in decreased expression of CCNB1 mRNA] (PMID 25051199)
- manumycin inhibits the reaction [Plant Extracts results in decreased expression of CCNB1 mRNA] (PMID 25051199)
- [Plant Extracts co-treated with Resveratrol] results in increased expression of CCNB1 mRNA (PMID 23557933)
- [Plant Extracts co-treated with Resveratrol] results in increased expression of CCNC mRNA (PMID 23557933)
- [Plant Extracts co-treated with Resveratrol] results in decreased expression of CCND1 mRNA (PMID 23557933)
- Plant Extracts affects the reaction [Lipopolysaccharides affects the expression of CCNL2 mRNA] (PMID 28070326)
- [Plant Extracts co-treated with Resveratrol] results in decreased expression of CCNO mRNA (PMID 23557933)
- [Plant Extracts co-treated with Resveratrol] results in decreased expression of CCNP mRNA (PMID 23557933)
- [Plant Extracts co-treated with Resveratrol] results in increased expression of CCNT1 mRNA (PMID 23557933)
- [Plant Extracts co-treated with Resveratrol] results in increased expression of CCNT2 mRNA (PMID 23557933)
- [Plant Extracts co-treated with Resveratrol] results in increased expression of CCPG1 mRNA (PMID 23557933)
- [Plant Extracts results in increased abundance of Cannabinoids] inhibits the reaction [TNF protein results in decreased expression of CCR1 mRNA] (PMID 31250491)
- [Plant Extracts results in increased abundance of Cannabinoids] inhibits the reaction [TNF protein results in decreased expression of CCR3 mRNA] (PMID 31250491)
- [Plant Extracts results in increased abundance of Cannabinoids] inhibits the reaction [TNF protein results in decreased expression of CCR6 mRNA] (PMID 31250491)
- [Plant Extracts co-treated with Resveratrol] results in increased expression of CCT2 mRNA (PMID 23557933)
- [Plant Extracts co-treated with Resveratrol] results in increased expression of CCT5 mRNA (PMID 23557933)
- [Plant Extracts co-treated with Resveratrol] results in increased expression of CCT8 mRNA (PMID 23557933)
- [Plant Extracts co-treated with Resveratrol] results in decreased expression of CCT8L1 mRNA (PMID 23557933)
- [Plant Extracts co-treated with Resveratrol] results in increased expression of CD14 mRNA (PMID 23557933)
- [Plant Extracts co-treated with Resveratrol] results in decreased expression of CD276 mRNA (PMID 23557933)
- [Plant Extracts co-treated with Resveratrol] results in increased expression of CD2AP mRNA (PMID 23557933)
- [Plant Extracts co-treated with Resveratrol] results in decreased expression of CD300LG mRNA (PMID 23557933)
- [Plant Extracts co-treated with Resveratrol] results in decreased expression of CD3E mRNA (PMID 23557933)
- HOTAIR mutant form inhibits the reaction [Plant Extracts analog results in increased expression of CD44 mRNA] (PMID 25447409)
- Plant Extracts inhibits the reaction [HGF protein results in increased expression of CD44 mRNA] (PMID 32522589)
- Plant Extracts inhibits the reaction [HGF protein results in increased expression of CD44 protein] (PMID 32522589)
- [Plant Extracts co-treated with Resveratrol] results in increased expression of CD46 mRNA (PMID 23557933)
- [Plant Extracts co-treated with Resveratrol] results in increased expression of CD47 mRNA (PMID 23557933)
- [Plant Extracts co-treated with Resveratrol] results in increased expression of CD63 mRNA (PMID 23557933)
- [Plant Extracts co-treated with Resveratrol] results in decreased expression of CD7 mRNA (PMID 23557933)
- [Plant Extracts co-treated with Resveratrol] results in decreased expression of CD81 mRNA (PMID 23557933)
- [Plant Extracts co-treated with Resveratrol] results in increased expression of CDADC1 mRNA (PMID 23557933)
- [Plant Extracts co-treated with Resveratrol] results in decreased expression of CDC14C mRNA (PMID 23557933)
- [Plant Extracts co-treated with Resveratrol] results in increased expression of CDC23 mRNA (PMID 23557933)
- alpha-naphthoflavone inhibits the reaction [Plant Extracts results in decreased expression of CDC25C mRNA] (PMID 25051199)
- manumycin inhibits the reaction [Plant Extracts results in decreased expression of CDC25C mRNA] (PMID 25051199)
- [Plant Extracts co-treated with Resveratrol] results in increased expression of CDC26 mRNA (PMID 23557933)
- [Plant Extracts co-treated with Resveratrol] results in increased expression of CDC27 mRNA (PMID 23557933)
- [Plant Extracts co-treated with Resveratrol] results in increased expression of CDC40 mRNA (PMID 23557933)
- [Plant Extracts co-treated with Resveratrol] results in increased expression of CDC42BPB mRNA (PMID 23557933)
- [Plant Extracts co-treated with Resveratrol] results in decreased expression of CDC42EP5 mRNA (PMID 23557933)
- [Plant Extracts co-treated with Resveratrol] results in increased expression of CDC5L mRNA (PMID 23557933)
- Plant Extracts affects the reaction [Lipopolysaccharides affects the expression of CDC6 mRNA] (PMID 28070326)
- [Plant Extracts co-treated with Resveratrol] results in increased expression of CDC6 mRNA (PMID 23557933)
- [Plant Extracts co-treated with Resveratrol] results in decreased expression of CDCP2 mRNA (PMID 23557933)
- HOTAIR mutant form inhibits the reaction [Plant Extracts analog results in decreased expression of CDH1 protein] (PMID 25447409)
- Plant Extracts inhibits the reaction [HGF protein results in decreased expression of CDH1 mRNA] (PMID 32522589)
- Plant Extracts inhibits the reaction [HGF protein results in decreased expression of CDH1 protein] (PMID 32522589)
- Plant Extracts inhibits the reaction [TGFB1 protein results in decreased expression of CDH1 protein] (PMID 28258635)
- [Plant Extracts results in increased abundance of Cannabinoids] inhibits the reaction [TNF protein results in increased expression of CDH1 mRNA] (PMID 31250491)
- [Plant Extracts co-treated with Resveratrol] results in decreased expression of CDH15 mRNA (PMID 23557933)
- [Plant Extracts co-treated with Resveratrol] results in decreased expression of CDH16 mRNA (PMID 23557933)
- HOTAIR mutant form inhibits the reaction [Plant Extracts analog results in increased expression of CDH2 protein] (PMID 25447409)
- [Plant Extracts co-treated with Resveratrol] results in decreased expression of CDH22 mRNA (PMID 23557933)
- [Plant Extracts co-treated with Resveratrol] results in decreased expression of CDH6 mRNA (PMID 23557933)
- [Plant Extracts co-treated with Resveratrol] results in decreased expression of CDHR2 mRNA (PMID 23557933)
- [Plant Extracts co-treated with Resveratrol] results in decreased expression of CDIP1 mRNA (PMID 23557933)
- Plant Extracts affects the reaction [Lipopolysaccharides affects the expression of CDK1 mRNA] (PMID 28070326)
- [Plant Extracts co-treated with Resveratrol] results in increased expression of CDK10 mRNA (PMID 23557933)
- Plant Extracts results in decreased expression of and results in decreased activity of CDK2 protein (PMID 21429724)
- [Plant Extracts co-treated with Resveratrol] results in decreased expression of CDK20 mRNA (PMID 23557933)
- [Plant Extracts co-treated with Resveratrol] results in decreased expression of CDK2AP2 mRNA (PMID 23557933)
- [Plant Extracts co-treated with Resveratrol] results in decreased expression of CDK5R2 mRNA (PMID 23557933)
- [Plant Extracts co-treated with Resveratrol] results in increased expression of CDK5RAP2 mRNA (PMID 23557933)
- [Plant Extracts co-treated with Resveratrol] results in increased expression of CDK5RAP3 mRNA (PMID 23557933)
- [Plant Extracts co-treated with Resveratrol] results in increased expression of CDK6 mRNA (PMID 23557933)
- [Fluorouracil co-treated with Plant Extracts] results in increased expression of CDKN1A protein (PMID 18834353)
- Plant Extracts inhibits the reaction [tert-Butylhydroperoxide results in increased expression of CDKN1A protein] (PMID 22563892)
- [Plant Extracts co-treated with Resveratrol] results in increased expression of CDKN1B mRNA (PMID 23557933)
- [Plant Extracts co-treated with Resveratrol] results in increased expression of CDR2 mRNA (PMID 23557933)
- [Plant Extracts co-treated with Resveratrol] results in decreased expression of CDRT15P3 mRNA (PMID 23557933)
- [Plant Extracts co-treated with Resveratrol] results in decreased expression of CDSN mRNA (PMID 23557933)
- [Plant Extracts co-treated with Resveratrol] results in decreased expression of CEACAM19 mRNA (PMID 23557933)
- [Plant Extracts co-treated with Resveratrol] results in decreased expression of CELA2A mRNA (PMID 23557933)
- [Plant Extracts co-treated with Resveratrol] results in decreased expression of CELF2-AS1 mRNA (PMID 23557933)
- [Plant Extracts co-treated with Resveratrol] results in decreased expression of CELF3 mRNA (PMID 23557933)
- [Plant Extracts co-treated with Resveratrol] results in decreased expression of CELF5 mRNA (PMID 23557933)
